MNXR156117: Delta-3(Z)-Delta-2(E)-enoyl-CoA isomerase (10:2(3Z,6Z))

Reaction: (2E,6Z)-decadienoyl-CoA (MNXM1092793) = (3Z,6Z)-decadienoyl-CoA (MNXM1092796)
Not balanced or not checked.

The same reaction in each source database:
- BiGG ECOAI102_3Z6Z_m (Delta-3(Z)-Delta-2(E)-enoyl-CoA isomerase (10:2(3Z,6Z))): (2E,6Z)-decadienoyl-CoA = (3Z,6Z)-decadienoyl-CoA
